SUMOylation of DNA methylation proteins

Organism: Homo sapiens
Source: Reactome R-HSA-4655427

The known DNA methyltransferases (DNMT1, DNMT3A, and DNMT3B) can be SUMOylated (reviewed in Xu et al. 2010, Denis et al. 2011). SUMOylation affects the catalytic activity of DNMT1 and the protein interactions of DNMT3A.
PMID: 20939822, 21660058

Part of: SUMO E3 ligases SUMOylate target proteins

Steps (the source gives no order):

1. SUMOyation of DNMT1 with SUMO1
DNMT1 + SUMO1:C93-UBE2I => UBE2I + monoSUMO1-K-DNMT1
Takes place in: nucleoplasm
Enzyme or catalyst: SUMO1:C93-UBE2I, SUMO transferase activity (active unit: UBE2I)
DNMT1 is SUMOyated at several unknown lysine residues with SUMO1 (Lee et al. 2009). SUMOylation increases the DNA methyltransferase activity of DNMT1.
Where:
  SUMO1:C93-UBE2I = complex of SUMO1-C93-UBE2I, UBE2I-G97-SUMO1
  SUMO1-C93-UBE2I: with S-(glycyl)-L-cysteine (Cys-Gly) at 93
  UBE2I-G97-SUMO1: with S-(glycyl)-L-cysteine (Cys-Gly) at 97
  monoSUMO1-K-DNMT1: with sumoylated lysine
PMID: 19450230
Follows, from another pathway: Transfer of SUMO1 from E1 to UBE2I (UBC9) (in SUMO is transferred from E1 to E2 (UBE2I, UBC9))

2. SUMOylation of DNMT3B with SUMO1
DNMT3B + SUMO1:C93-UBE2I => UBE2I + SUMO1-K-DNMT3B
Takes place in: nucleoplasm
Enzyme or catalyst: SUMO1:C93-UBE2I, SUMO transferase activity (active unit: UBE2I)
DNMT3B is SUMOylated with SUMO1 at unknown lysine residues (Kang et al. 2001, Park et al. 2008). SUMOylation relieves transcriptional repression by DNMT3B.
Where:
  SUMO1-K-DNMT3B: with sumoylated lysine
PMID: 11735126, 18762900
Follows, from another pathway: Transfer of SUMO1 from E1 to UBE2I (UBC9) (in SUMO is transferred from E1 to E2 (UBE2I, UBC9))

3. CBX4 (Pc2) SUMOylates DNMT3A with SUMO1
SUMO1:C93-UBE2I + DNMT3A => UBE2I + monoSUMO1-K-DNMT3A
Takes place in: nucleoplasm
Enzyme or catalyst: PRC1 complex, SUMO transferase activity (active unit: CBX4)
As inferred from mouse homologs, CBX4 (Pc2) SUMOylates DNMT3A with SUMO1 at more than one lysine residue in the N-terminal (regulatory) domain. SUMOylation reduces the interaction of DNMT3A with HDAC1 and HDAC2.
Where:
  monoSUMO1-K-DNMT3A: with sumoylated lysine
  PRC1 complex = complex of RING1,RNF2, PHC1,PHC2,PHC3, BMI1,PCGF2, SCMH1-2, CBX2,CBX4,CBX8
  RING1,RNF2 = any of RING1, RNF2
  PHC1,PHC2,PHC3 = any of PHC1, PHC2, PHC3
  BMI1,PCGF2 = any of BMI1, PCGF2
  CBX2,CBX4,CBX8 = any of CBX2, CBX4, CBX8
Follows, from another pathway: Transfer of SUMO1 from E1 to UBE2I (UBC9) (in SUMO is transferred from E1 to E2 (UBE2I, UBC9))

Genes (16): BMI1, CBX2, CBX4, CBX8, DNMT1, DNMT3A, DNMT3B, PCGF2, PHC1, PHC2, PHC3, RING1, RNF2, SCMH1, SUMO1, UBE2I